KLF2 (KLF transcription factor 2)
Homo sapiens, PhosphoSitePlus regulatory sites

Protein type: C2H2-type zinc finger protein; DNA-binding
UniProt: Q9Y5W3

Modified sites with a known effect (3):
- K122 sumoylation: APPGRLVkAEPPEAD | process: transcription, inhibited | PMID 23515309
- K148 sumoylation: TRGPRGLkREGAPGP | process: transcription, inhibited | PMID 23515309
- T173 phosphorylation: RPPPPPDtPPLSPDG | function: protein degradation; ubiquitination | process: carcinogenesis, induced; cell motility, induced; cell growth, induced | PMID 33758320
